Relations of Homo sapiens CXCL8 in Comparative Toxicogenomics Database, through Pathway Commons (part 3 of 3)
This database curates links between chemicals and genes. Its gene-to-gene pairs are inferred by rule, often only because both genes are linked to the same chemical, so the cited papers may not show a direct effect.

CXCL8 is affected by U-73122 [PMID 30623574]; U0126 [PMID 11978798, 12016129, 15622447, 17000667, 18508827, 20816994 and 17 more]; UDP [PMID 20083671]; VX-745 [PMID 28629242]; Vanadium [PMID 9344885, 18464055]; Vincristine [PMID 23649840]; Vitamin D metabolite [PMID 23281135]; Vitamin E [PMID 9628260, 16076765, 16715183, 23348005]; Y-27632 [PMID 35388712]; Zinc deficiency [PMID 12812920, 16373669, 16606632, 18593933, 21035309, 23724284 and 1 more]; abietic acid [PMID 27965148]; acenaphthene [PMID 23724284]; acenaphthylene [PMID 23724284]; acetaldehyde [PMID 11344824, 15698409, 23416264]; acetate ester [PMID 25053413]; acetic anhydride [PMID 25053413]; acetoacetic acid [PMID 17665966]; acetylleucyl-leucyl-norleucinal [PMID 12208513]; acetylsalicylic acid [PMID 15136050, 15379866, 15489888, 15928584, 16262603, 32816093]; acid [PMID 19074641]; acrolein [PMID 11504702, 15650393, 16860297, 18201443, 18951912, 19464576 and 2 more]; acteoside [PMID 21371465, 21756928, 21967610, 23527233]; actinomycin D [PMID 12039947, 12812920, 15531761, 18281166, 18308354, 20194077 and 2 more]; acyclovir [PMID 32816093, 36416909]; adenine [PMID 18308354].
CXCL8 is affected by adenosine [PMID 24224954]; adenosine 5'-[gamma-thio]triphosphate [PMID 19815812]; aflatoxin B1 [PMID 20106945, 21632981, 21641981, 27153756]; agrimoniin [PMID 27473819]; alatrofloxacin [PMID 32816093]; albendazole [PMID 16861626, 20116850, 20848085]; albuterol [PMID 12818968, 15679717]; aldehyde [PMID 25014914]; alexidine [PMID 20116850]; all-trans-retinoic acid [PMID 12875902, 15894607, 16140955, 16322068, 17118196, 17218384 and 3 more]; allopurinol [PMID 25091725, 26641773]; alloxanthine [PMID 25091725, 26641773]; alpha-hexylcinnamaldehyde [PMID 27965148, 31958493]; alpha-naphthoflavone [PMID 22262711]; alpidem [PMID 32816093]; alternariol [PMID 35405071]; aluminium hydroxide [PMID 18390722]; aluminium oxide [PMID 15183442]; amidotrizoic acid [PMID 21036957]; amikacin [PMID 32816093]; amiloride [PMID 12065299, 12107048]; amiodarone [PMID 22785256]; ammonium chloride [PMID 25915936]; ammonium hexachloroplatinate [PMID 18494145]; amorolfine [PMID 23688403].
CXCL8 is affected by amoxicillin [PMID 11390425, 25091725]; amphotericin B [PMID 28534445, 28865757, 29594315]; ampicillin [PMID 25091725]; anandamide [PMID 10871313, 19147270]; aniline [PMID 27965148]; anthra[1,9-cd]pyrazol-6(2H)-one [PMID 12832416, 16076765, 16373669, 19626664, 20302854, 20307528 and 13 more]; anthracen-2-amine [PMID 29594315]; anthracene [PMID 18434080]; anthracene-1,8,9-triol [PMID 9628260]; anthraquinone [PMID 23724284]; antimycin A [PMID 12208513, 20116850, 22549761]; apilimod [PMID 21348542]; apocynin [PMID 20920494, 22414048, 27393034]; arachidonic acid [PMID 21457203]; arecoline [PMID 21297082]; aripiprazole [PMID 31476115]; aristolochic acid A [PMID 33212167]; arsenic acid [PMID 29355690]; arsenite(3-) [PMID 10775461, 16085347, 18418899, 22959463, 25257954, 25680285]; asbestos [PMID 8720280, 22076105, 22398240, 25162674]; aspalathin [PMID 25338943]; atazanavir sulfate [PMID 33819548]; atorvastatin [PMID 12117737, 16387846, 16410222, 19171469, 19482827]; atrazine [PMID 37236337]; avobenzone [PMID 25617811].
CXCL8 is affected by azathioprine [PMID 19192274, 22623647, 36416909]; aziridines [PMID 16243974]; azithromycin [PMID 21417583]; baicalein [PMID 38230788]; bathocuproine disulfonic acid [PMID 11006087]; beauvericin [PMID 32407736]; beclomethasone [PMID 11015126, 14643170, 15679717]; belinostat [PMID 23671600]; benomyl [PMID 27784618]; benzatropine [PMID 32816093]; benzene [PMID 11306435, 15356918, 20359517, 33064461, 36416909]; benzene-1,2,4-triol [PMID 17572062, 24530881]; benzo[a]pyrene [PMID 11306435, 12393170, 20064835, 20106945, 20624995, 21316925 and 13 more]; benzo[a]pyrene diol epoxide I [PMID 18197826, 19150397, 20382639]; benzo[b]fluoranthene [PMID 23724284, 29787794]; benzo[c]phenanthrene [PMID 23724284]; benzofurans [PMID 30696844]; benzoic acid [PMID 12781210, 36416909]; benzyl benzoate [PMID 27965148]; benzyl bromide [PMID 20713136]; benzyl cinnamate [PMID 27965148]; benzylpenicillin [PMID 18494145, 22609641, 27965148]; berberine [PMID 16391493, 28916288]; beta-carotene [PMID 19135038]; betamethasone [PMID 20090409].
CXCL8 is affected by bezafibrate [PMID 21745629]; bilirubin IXalpha [PMID 27578021]; biochanin A [PMID 22387535]; biperiden [PMID 32816093]; bis(2-chloroethyl) sulfide [PMID 8796382, 9187966, 10025362, 10593592, 11428645, 12083423 and 20 more]; bis(2-ethylhexyl) phthalate [PMID 23724284, 28412506]; bisphenol A [PMID 25619500, 25878060, 26133781, 27622962, 28466560, 28628672 and 6 more]; bleomycin A2 [PMID 14617519, 18684396, 26093215]; bortezomib [PMID 15509775, 15514602, 16230421, 17172406, 24085292]; bosentan [PMID 29761207]; bromfenac [PMID 32816093]; bromobenzene [PMID 19427879]; bucladesine [PMID 9258252]; budesonide [PMID 14643170]; butan-1-ol [PMID 12039947, 29432896]; butanal [PMID 26079696]; butane-2,3-dione [PMID 20200221, 30851105]; butenafine [PMID 23688403]; butyric acid [PMID 15196572, 17928716]; cadmium atom [PMID 8123758, 20105457, 22562489, 24284285, 29741670, 33891997]; cadmium dichloride [PMID 9707512, 15033544, 17391980, 18560533, 20399800, 21842098 and 6 more]; cadmium sulfate [PMID 21783983, 22094458, 22142850]; caffeic acid [PMID 17636245]; caffeine [PMID 28089782, 29055810]; calcitriol [PMID 12753408, 12875902, 15951637, 16002434, 16847355, 18515093 and 3 more].
CXCL8 is affected by calcium silicate [PMID 21762757]; camptothecin [PMID 18191106, 20116850]; candesartan [PMID 16675585]; canertinib [PMID 15956251]; cannabidiol [PMID 30235802, 33244087]; cannabinoid [PMID 31250491]; cannabinoid receptor antagonist [PMID 29410032]; capecitabine [PMID 35147423]; capsaicin [PMID 12034025, 16173059, 17760719, 20619260, 21745629, 22171160]; capsazepine [PMID 16173059, 20619260]; carazolol [PMID 30503853]; carbamate ester [PMID 19111005, 19376255, 19455394]; carbamazepine [PMID 24752500]; carrageenan [PMID 22561171]; carteolol [PMID 37120125]; catechol [PMID 15356918, 17572062]; celecoxib [PMID 11390425, 11950021, 15489888, 31048000]; cephaeline [PMID 20116850]; ceric oxide [PMID 27060086, 29792201]; cerivastatin [PMID 12117737]; cetirizine [PMID 15061398]; cetylpyridinium [PMID 25290854]; chelator [PMID 30911355]; chelerythrine [PMID 15831558, 19074641]; chenodeoxycholic acid [PMID 33819548].
CXCL8 is affected by chlorendic acid [PMID 22952646]; chlorobenzene [PMID 17993253, 18514500, 25617811, 31734321, 36416909]; chloroform [PMID 11306435]; chloromethylisothiazolinone [PMID 20491607, 20713136]; chloropicrin [PMID 26352163, 28476498]; chloroquine [PMID 15139008, 25915936, 29594315]; chlorothalonil [PMID 32289622]; chlorpromazine [PMID 29594315]; chlorpyrifos [PMID 19589100]; cholesterol [PMID 23274767]; chondroitin sulfate [PMID 17879260]; chromium atom [PMID 10593907, 23724284]; chromium trioxide [PMID 8006454]; chromium(3+) trichloride [PMID 17665966, 23629852]; chromium(6+) [PMID 23748240, 25448439, 27793765]; chrysene [PMID 25433334]; chrysin [PMID 18377686, 18457675]; chrysin 5,7-dimethyl ether [PMID 24134915]; ciglitazone [PMID 17425601]; cimetidine [PMID 12065299, 12107048]; cinnamaldehyde [PMID 18494145, 19524605, 19878716, 20090409, 20713136, 21920952 and 4 more]; cinnamyl alcohol [PMID 21920952, 25617811, 27965148, 31734321]; ciprofloxacin [PMID 9267955, 11052920, 18191106]; cisplatin [PMID 19561079, 20705681, 27392435, 27594783, 29594315, 37497868]; citral [PMID 20541004, 21920952, 25617811, 29594315, 31734321].
CXCL8 is affected by cladribine [PMID 10540334]; clarithromycin [PMID 11390425]; clavulanic acid [PMID 32816093]; clenbuterol [PMID 15502056]; clonazepam [PMID 23266380]; clotrimazole [PMID 27965148]; clozapine [PMID 36482696]; cobalt atom [PMID 19132727]; cobalt dichloride [PMID 16099135, 17082639, 18307536, 19320972, 19376846, 21110705 and 10 more]; cobalt(2+) sulfate [PMID 20713136]; cocaine [PMID 10065903]; codeine [PMID 17441793]; colforsin daropate hydrochloride [PMID 17823304, 23526216, 28861508]; copper(II) chloride [PMID 12865660, 17211630, 29355601]; copper(II) oxide [PMID 23906720, 28705761, 32285662, 33839236]; copper(II) sulfate [PMID 12964812, 16099135, 19549813, 23692033, 26456670, 33839236]; cordycepin [PMID 19051361]; cortisol [PMID 7522859, 10760263, 26481333, 29594315, 29935159]; coumarin [PMID 32578917]; cremastranone [PMID 24752613]; crocidolite asbestos [PMID 1556187, 8089496, 8720280, 8969274, 10022265, 15952644 and 12 more]; crotonaldehyde [PMID 20471460, 28947239]; curcumin [PMID 12216086, 15489888, 16173963, 16219905, 16243823, 16819191 and 14 more]; cyanuric chloride [PMID 20713136]; cycloheximide [PMID 8071060, 12812920, 17606477, 18308354, 21146893, 22094458 and 1 more].
CXCL8 is affected by cyclophosphamide [PMID 29594315, 36416909]; cyclosporin A [PMID 9609743, 15286717, 20106945, 21632981, 22147139, 25562108 and 3 more]; cytochalasin D [PMID 8089496, 11145710, 16392133, 16499908, 23670201, 26303504]; dacarbazine [PMID 12939465, 15026559, 15123733]; daidzein [PMID 21056929]; danazol [PMID 15866594]; dapsone [PMID 11359455, 21436242, 29594315]; daunorubicin [PMID 20116850]; decabromodiphenyl ether [PMID 31622892]; decane [PMID 19720135]; deguelin [PMID 22623043]; dehydroepiandrosterone [PMID 27239218]; deoxycholic acid [PMID 33819548]; deoxynivalenol [PMID 16364386, 17166736, 17636245, 17707346, 18308354, 18485432 and 19 more]; dequalinium [PMID 20116850]; desferrioxamine B [PMID 9344885, 17097691, 20801209, 21605006, 26303504, 32816093]; desloratadine [PMID 15061398]; dexamethasone [PMID 1592440, 7522859, 9609743, 10380089, 12070353, 12077271 and 27 more]; dextromethorphan [PMID 32871113]; diallyl trisulfide [PMID 34995734]; diazepam [PMID 23266380]; diazinon [PMID 19589100]; diazoxide [PMID 15326191]; dibenziodolium [PMID 12208513, 18922898, 22142850, 27393034, 34890707]; dibutyl phthalate [PMID 22723514, 23724284, 29594315].
CXCL8 is affected by dichlorine [PMID 35065218]; dichloroacetic acid [PMID 36416909]; dichloromethane [PMID 20359517, 30503853, 34280354]; dichromium trioxide [PMID 24885771]; diclofenac [PMID 15489888, 17379860, 19192274, 24104198, 24752500, 27313093 and 2 more]; dicoumarol [PMID 10531305, 19059883]; dieckol [PMID 33051972]; dienogest [PMID 15866594, 22014880]; diethanolamine [PMID 29594315]; diethyl maleate [PMID 20491607, 20541004, 21920952, 21969073, 24136171, 31958493]; diethyl phthalate [PMID 21920952, 23724284]; digitoxigenin [PMID 20116850]; digitoxin [PMID 15136726, 19446813]; digoxigenin [PMID 20116850]; digoxin [PMID 20116850, 29594315]; dimethoate [PMID 23994500]; dimethyl sulfoxide [PMID 8969274, 10022265, 17529908, 18684396, 24296301, 29594315]; dimethylarsinous acid [PMID 23487506, 23876855, 24140498]; diminazene diaceturate [PMID 26862037]; dinitrogen [PMID 30711708]; diosgenin [PMID 16331273]; dioxygen [PMID 22535156, 23452621, 23466666, 24236059, 26270818, 26516004 and 2 more]; diphenhydramine [PMID 7522859, 9609743, 11336536, 32816093]; diphenylmethane-4,4'-diisocyanate [PMID 18494145]; divanadium pentaoxide [PMID 9707512, 17459161].
CXCL8 is affected by dobutamine [PMID 12818968, 15502056, 32816093]; dodecan-1-ol [PMID 27965148]; dodecane [PMID 19720135]; dodecanoic acid [PMID 18413660]; doramapimod [PMID 14997032, 19427879, 28629242]; doxifluridine [PMID 35147423]; doxorubicin [PMID 12908082, 15571967, 15899819, 18510171, 29803840, 29959987]; doxycycline [PMID 16134060, 25977597]; ebselen [PMID 14572605]; efavirenz [PMID 21619898]; elesclomol [PMID 18723479]; ellagic acid [PMID 18377686, 27473819, 35179410]; emamectin benzoate [PMID 36269090]; embelin [PMID 24694877]; emetine [PMID 20116850]; enalapril [PMID 28973481]; endosulfan [PMID 17189834, 17261270, 26714676, 28161397, 30090376, 34856488 and 1 more]; enniatin [PMID 32407736]; entacapone [PMID 32816093]; eriodictyol [PMID 20438634]; erlotinib hydrochloride [PMID 23099361, 27738319, 28101945, 30623574]; erythromycin A [PMID 23291319]; esmolol [PMID 32816093]; ethambutol [PMID 32816093]; ethanol [PMID 18182400, 23300006, 28013186].
CXCL8 is affected by ethylbenzene [PMID 20359517]; ethylene glycol bis(2-aminoethyl)tetraacetic acid [PMID 16173059]; ethylenediamine [PMID 21920952, 27965148]; ethylenediaminetetraacetic acid [PMID 8123758]; ethylisopropylamiloride [PMID 12065299, 12107048]; ethylmercuric chloride [PMID 20417223, 20457211]; etodolac [PMID 32816093]; etoposide [PMID 10540334]; eugenol [PMID 20713136, 21920952, 23624239, 25617811, 30806763]; euxanthone [PMID 34655103]; farnesol [PMID 27965148, 30806763]; fenbendazole [PMID 20116850, 20848085, 35569513]; fenoterol [PMID 22363678]; ferric ammonium citrate [PMID 24862973]; ferric oxide [PMID 21439359, 24885771, 35872045]; ferrosoferric oxide [PMID 24885771]; ferrous oxide [PMID 21439359]; ferulic acid [PMID 26270818]; fexofenadine [PMID 15663564, 32816093]; fisetin [PMID 17884996, 18958421, 22931364]; flavone [PMID 17643414]; fludrocortisone [PMID 32816093]; flunitrazepam [PMID 23266380]; fluoranthene [PMID 18434080, 23724284, 25433334, 29787794]; fluorocarbon [PMID 21933601].
CXCL8 is affected by fluorometholone [PMID 35264022]; flutamide [PMID 27239218, 32816093, 36113621]; fluticasone [PMID 14643170, 15531761]; folic acid [PMID 16491109, 22975265, 24657277, 28724658, 28752528]; formaldehyde [PMID 16860297, 21087659, 21147603, 22138297, 23649840, 24960057 and 5 more]; formononetin [PMID 22387535]; formoterol fumarate [PMID 15679717]; fragrance [PMID 24768652]; fucoidan [PMID 16201850]; fulvestrant [PMID 16298037, 25433332, 28736254, 31217279]; fumonisin B1 [PMID 23688591, 27757495, 30708112]; galangin [PMID 23535185]; gallic acid [PMID 21420233, 33130239]; gastrin-17 [PMID 15623601]; gefitinib [PMID 15723263]; geldanamycin [PMID 11472980]; gemcitabine [PMID 20531411, 28007550]; genistein [PMID 8969274, 15257099, 15779068, 18377686, 21056929, 22387535 and 2 more]; geraniol [PMID 20713136, 21920952, 30806763]; ginsenoside F1 [PMID 29412148]; gliotoxin [PMID 11527995]; glucan [PMID 15196572]; glucocorticoid [PMID 12133438]; glutaraldehyde [PMID 20200221, 20713136, 28236482]; glutathione [PMID 10919993, 12208513, 15379216, 16219905, 20457211, 22385246].
CXCL8 is affected by glycerol [PMID 29953848]; glycochenodeoxycholic acid [PMID 33819548]; glycocholic acid [PMID 33819548]; glycodeoxycholic acid [PMID 33819548]; glycyrrhizinic acid [PMID 29452068]; glyoxal [PMID 20200221, 21920952, 27965148]; gold molecular entity [PMID 30096344]; graphite [PMID 25446327]; guggulsterone [PMID 15322087]; harmaline [PMID 12065299, 12107048]; helenalin [PMID 23688403]; heparin [PMID 8595612, 26476401]; herbimycin [PMID 8969274]; hesperidin [PMID 17400256]; hexadecane [PMID 19720135]; hexadecanoic acid [PMID 21745629, 30547786]; hexanal [PMID 28947239]; hexane [PMID 30503853]; histamine [PMID 9609743, 10051702, 11336536, 29452068, 29594315]; homocysteine [PMID 12964812, 16715183, 24224954]; hyaluronic acid [PMID 17879260, 25053413]; hydrocarbon [PMID 34653646]; hydrogen chloride [PMID 15046208]; hydrogen peroxide [PMID 8969274, 9292787, 9707512, 12207893, 14623829, 15337792 and 12 more]; hydrolysable tannin [PMID 15976037].
CXCL8 is affected by hydroquinone [PMID 15356918, 17118622, 17572062, 20946948, 22302391, 23559866 and 1 more]; hydroxychloroquine [PMID 15139008]; hydroxycitronellal [PMID 17118622, 31958493]; hyperforin [PMID 15622447]; hypoxanthine [PMID 8969274]; ibufenac [PMID 26528891]; ibuprofen [PMID 9890559, 15489888]; imatinib methanesulfonate [PMID 21935477]; imidurea [PMID 20541004, 27965148, 31734321, 31958493]; imiquimod [PMID 34740670]; indirubin [PMID 16115123]; indole-3-methanol [PMID 15811958, 16082211]; indometacin [PMID 15489888, 16984733, 21284934, 28628672, 31048000]; iohexol [PMID 29705293]; ionomycin [PMID 17000667, 17572062, 17685462, 18281166, 18434080, 21075198]; iopamidol [PMID 29705293]; irinotecan [PMID 15723263, 18182997]; iron molecular entity [PMID 28483490]; iron trichloride [PMID 15081272]; iron(2+) sulfate (anhydrous) [PMID 15081272, 17879260, 19428942, 21540303]; iron(III) citrate [PMID 17097691, 29959986]; isocyanates [PMID 19111005]; isoeugenol [PMID 21284934, 21920952, 21969073, 25617811, 31734321]; isoflavones [PMID 16365062, 19926933]; isoniazide [PMID 29594315].
CXCL8 is affected by isophorone diisocyanate [PMID 29594315]; isoprenaline [PMID 9258252, 21088047, 32816093]; isoquercitrin [PMID 30597948]; ivermectin [PMID 16861626, 28653460]; kaempferol [PMID 20438634, 28711657]; ketanserin [PMID 22048642]; ketoconazole [PMID 21753779, 22785256, 23688403, 32816093]; lactacystin [PMID 12208513]; lanatoside C [PMID 20116850]; lansoprazole [PMID 15089887, 15513378, 18193101]; lapatinib [PMID 33396024]; lead diacetate [PMID 22839698]; lead nitrate [PMID 34189835]; lead(0) [PMID 18464055, 24106166, 24709140, 34189835]; lead(II) chloride [PMID 16099135, 36416909]; leflunomide [PMID 28988120]; leptomycin B [PMID 21967610]; leukotriene B4 [PMID 9609743]; leupeptin [PMID 21818627]; levofloxacin [PMID 32816093]; lidocaine [PMID 11280320]; limonene [PMID 27965148]; lipoarabinomannan [PMID 12176910]; lipophosphoglycan [PMID 15910421]; lipopolysaccharide [PMID 8273557, 9122163, 9258252, 10072544, 10328874, 10531305 and 146 more].
CXCL8 is affected by lipoteichoic acid [PMID 22183712, 23981542]; lipoxin A4 [PMID 12235371, 21659618, 23063943, 27663891]; lithium carbonate [PMID 29594315]; lithium chloride [PMID 33396024]; lithocholic acid [PMID 18515093]; lonafarnib [PMID 15090542]; losartan [PMID 36682589]; lucanthone [PMID 21148553]; lumiracoxib [PMID 32816093]; luteolin [PMID 15334063, 16343431, 25448439, 30133131]; lycopene [PMID 25551565]; m-xylene [PMID 17993253]; magnesium sulfate [PMID 16384605, 29594315]; malathion [PMID 37047231]; mancozeb [PMID 16112155, 37236337]; manganese(II) chloride [PMID 19815061, 27427241]; mangiferin [PMID 21420233]; mebendazole [PMID 20116850, 20848085, 24747151, 32816093]; mechlorethamine [PMID 31639410]; meclocycline [PMID 20116850]; melittin [PMID 17579088]; menadione [PMID 16598845, 23410634]; mepyramine [PMID 7522859]; mercury dichloride [PMID 8560497, 20713136, 25458486, 26456670, 29594315]; metformin [PMID 16385087, 21316309].
CXCL8 is affected by methamphetamine [PMID 11746378]; methimazole [PMID 20144635]; methionine sulfoximine [PMID 20116850]; methotrexate [PMID 15476228, 17379860, 17400583, 19100307, 19192274, 19732956 and 2 more]; methyl methacrylate [PMID 17498896, 25617811, 31734321]; methyl non-2-ynoate [PMID 21920952]; methyl salicylate [PMID 27965148, 31734321, 36416909]; methylarsonous acid [PMID 20045430, 20886546, 22015448, 22108045, 24140498, 25177542 and 1 more]; methylglyoxal [PMID 20200221]; methylisothiazolinone [PMID 29110394, 30806763, 31629900]; methylmercury chloride [PMID 27917510]; methylmercury(1+) [PMID 26314263]; mevalonic acid [PMID 12117737, 16511915]; microcystin-LR [PMID 33474710, 34863901]; mifepristone [PMID 7522859, 15866594, 36113621]; milrinone [PMID 21088047]; minocycline [PMID 20116850, 29594315]; mitomycin C [PMID 20002897, 29594315, 34624459]; montelukast [PMID 15061398, 20083671]; morphine [PMID 24068670]; moxifloxacin [PMID 16352735, 18191106]; muramyl dipeptide [PMID 16299289, 18413660, 22003189]; mycophenolic acid [PMID 20302854, 29408666, 29594315]; nandrolone [PMID 28412309]; naphthalene [PMID 14595851].
CXCL8 is affected by naphthoquinone [PMID 23811387]; naproxen [PMID 15489888]; nefazodone [PMID 32816093]; neurotensin [PMID 17000667]; nevirapine [PMID 32816093]; nickel atom [PMID 20632048, 23624239, 23724284, 24768652, 25583101, 31943712]; nickel dichloride [PMID 11378323, 17312168, 21473897, 21569788, 21920952, 23090859 and 9 more]; nickel subsulfide [PMID 11978798]; nickel sulfate [PMID 11978798, 12781210, 15020194, 15081272, 15679580, 16099135 and 21 more]; niclosamide [PMID 27542212]; nicotinamide [PMID 22385246, 29594315]; nifedipine [PMID 18938131, 25045119]; nimesulide [PMID 12946449, 17380299, 32816093]; nitric oxide [PMID 10619828]; nitrofurazone [PMID 29594315]; nitrogen dioxide [PMID 8398164, 8584542, 22331494, 27206323]; nitrogen oxide [PMID 28151741]; nitroglycerin [PMID 10884648, 17470570]; nitroprusside [PMID 17067557]; nocodazole [PMID 20116850]; nonane [PMID 19720135]; o-anisidine [PMID 28089782]; o-xylene [PMID 20359517]; ochratoxin A [PMID 18308354, 25532488, 26314263, 28286205, 30763683, 34481902]; octadecanoic acid [PMID 21745629].
CXCL8 is affected by octanoic acid [PMID 27965148]; okadaic acid [PMID 35577138]; oleic acid [PMID 23348005, 30547786, 37696682]; oligomycin [PMID 22549761, 24609059]; orlistat [PMID 21088047]; osimertinib [PMID 30623574]; oxytetracycline [PMID 20116850]; ozone [PMID 7598938, 9124608, 9297567, 9728047, 10619828, 11781168 and 23 more]; p-Methoxy-N-methylphenethylamine [PMID 34826398]; paclitaxel [PMID 14698135, 16499908, 20705681]; paliperidone palmitate [PMID 32816093]; palmatine [PMID 20116850]; paracetamol [PMID 12654133, 21420995, 26690555, 27161652, 29067470, 29594315 and 2 more]; paraquat [PMID 8123758, 20506652, 20883675, 24609059, 30726711, 34097952 and 2 more]; paricalcitol [PMID 17715259]; parthenolide [PMID 18413660, 20307528]; patulin [PMID 18308354]; penbutolol [PMID 32816093]; pentachlorophenol [PMID 27965148, 35550411]; pentamidine [PMID 29594315]; pentanal [PMID 20200221, 26079696]; peptidoglycan [PMID 12176910, 15860229, 15893496, 21355852]; perfluorobutyric acid [PMID 36251517]; perfluorooctane-1-sulfonic acid [PMID 21075133, 32219433, 36113621]; perfluorooctanoic acid [PMID 21075133, 22322153, 26794494, 27589886, 27682001, 36251517].
CXCL8 is affected by perillyl aldehyde [PMID 20491607]; peroxynitrous acid [PMID 12235371, 14572605]; perylene [PMID 23724284]; pevonedistat [PMID 24634471]; phenanthrene [PMID 18434080]; phenethyl caffeate [PMID 16085347]; phenethyl isothiocyanate [PMID 23724058]; phenobarbital [PMID 19159669]; phenol [PMID 8006454]; phenoxymethylpenicillin [PMID 22609641]; phentolamine [PMID 32816093]; phenyl benzoate [PMID 25617811, 27965148, 31734321]; phenylacetaldehyde [PMID 17118622]; phenylbutazone [PMID 15489888]; phorbol 13-acetate 12-myristate [PMID 8006454, 9122163, 9628260, 12765200, 12812920, 15286717 and 35 more]; phthalic anhydride [PMID 21920952]; picolinic acid [PMID 17665966]; pioglitazone [PMID 30031879, 32816093]; piroxicam [PMID 19192274]; pirprofen [PMID 32816093]; platycodin D [PMID 27743553]; poly(I:C) [PMID 17669408, 18779317, 20932985, 23618096, 23688403, 24709138 and 6 more]; poly(ethylene glycol) [PMID 24888373]; polycyclic arene [PMID 24910982, 29227181]; polymyxin B2 [PMID 18406506, 21220698, 21297082, 21784459, 22014880, 23680697 and 2 more].
CXCL8 is affected by polyphenol [PMID 21682256]; potassium chromate [PMID 22714537]; potassium dichromate [PMID 15679580, 24964617]; pravastatin [PMID 20884875]; prazosin [PMID 16782692]; prednisolone [PMID 17379860, 19192274, 36416909]; primaquine [PMID 32816093]; probenecid [PMID 24104198, 26528891]; procyanidin B1 [PMID 27473819]; procyclidine [PMID 32816093]; progesterone [PMID 15866594, 20130130, 20660070, 21795739, 22014880, 22314502 and 1 more]; propan-2-ol [PMID 22020770]; propanal [PMID 26079696]; propidium [PMID 20116850]; prostaglandin E2 [PMID 17709599, 18832182, 21533553, 23526216]; protein kinase inhibitor [PMID 25303742, 28003376]; proteoglycan [PMID 22314502]; puromycin [PMID 20116850]; pyrene [PMID 12946434, 18434080, 23458896]; pyrrolidine dithiocarbamate [PMID 11006087, 11286985, 11306435, 11739238, 12016129, 15528384 and 5 more]; pyrvinium [PMID 20116850, 27542212]; quartz [PMID 27917503, 29102675]; quercetin [PMID 9292787, 15180920, 15309432, 16794257, 17588137, 17717114 and 17 more]; quinazolines [PMID 23585867]; raloxifene hydrochloride [PMID 19059307].
CXCL8 is affected by reparixin [PMID 15652230, 15974585]; resorcinol [PMID 30806763]; riboflavin [PMID 17516992]; rigosertib [PMID 22351695]; rimonabant [PMID 10871313, 26558620, 26888056, 27779402, 29410032]; ritonavir [PMID 16174765, 20884875, 26626330]; rofecoxib [PMID 16580899]; rotenone [PMID 12208513, 24316229, 28724416, 32949572]; rottlerin [PMID 17097691, 37722575]; ruthenium red [PMID 16173059]; rutin [PMID 18958421, 21756928, 21967610]; salicylic acid [PMID 31734321, 36416909]; saponin [PMID 29274434]; scoparone [PMID 16376386]; selenomethionine [PMID 14572605]; serotonin [PMID 15802305]; sesquiterpene [PMID 30672058]; silibinin [PMID 23348005, 23810508, 33839235]; silicon dioxide [PMID 15790520, 19428942, 21540303, 22300531, 22931364, 23806026 and 10 more]; silver molecular entity [PMID 30096344, 30711708]; silver(1+) nitrate [PMID 20491607]; simvastatin [PMID 12117737, 16387846, 16511915, 17038636, 18203325, 20065508]; sirolimus [PMID 15571967, 17606477, 25307878, 27542212, 29594315]; sirtinol [PMID 22385246]; sodium arsenite [PMID 9728050, 10521501, 10799907, 12016162, 12220541, 12760830 and 18 more].
CXCL8 is affected by sodium aurothiomalate [PMID 19192274]; sodium aurothiosulfate [PMID 25458486, 26456670]; sodium bromate [PMID 29594315]; sodium chloride [PMID 11378323, 23634900]; sodium dichromate [PMID 17685462]; sodium dodecyl sulfate [PMID 8006454, 12781210, 15679580, 16099135, 17936526, 20146380 and 9 more]; sodium fluoride [PMID 22422340, 25540590]; sodium nitrite [PMID 16581224]; sorbinil [PMID 21334316]; sotorasib [PMID 36139627]; sphingosine 1-phosphate [PMID 12039947, 19349368]; stattic [PMID 33396024]; staurosporine [PMID 8969274]; sterol [PMID 10843593]; stigmasterol [PMID 23454145]; styrene [PMID 17993253]; sulfamethoxazole [PMID 22609641]; sulfapyridine [PMID 12231210]; sulfasalazine [PMID 9486988, 12133438, 12135912, 12231210, 15269287, 15528384 and 2 more]; sulforaphane [PMID 16905640, 26833863, 30965051, 32387680]; sulindac [PMID 15489888, 18922898]; sulindac sulfide [PMID 12085227, 16184548]; sunitinib [PMID 22532600, 27560553]; tacrolimus hydrate [PMID 20090409, 36416909]; tamoxifen [PMID 15489888, 15604281, 16298037, 17516992, 19059307, 19401270].
CXCL8 is affected by tartrazine [PMID 33819548]; telmisartan [PMID 26528891]; temozolomide [PMID 31758290]; terbinafine [PMID 20816994, 23688403]; terbutaline [PMID 9258252, 11675405]; tert-butyl hydroperoxide [PMID 15336504, 17129690, 23410634, 28063877, 29111459, 29935159]; testosterone [PMID 21592394, 27239218]; tetrachloropalladate(2-) [PMID 23692033]; tetradecane [PMID 19720135]; tetraphene [PMID 23396138, 25433334]; thalidomide [PMID 15687330, 17557286]; thapsigargin [PMID 18951912, 29453283]; theophylline [PMID 12016098, 12070353, 15337792]; thimerosal [PMID 18495191, 19729060, 20417223, 20457211]; thioacetamide [PMID 27605418]; thiophenes [PMID 16140955]; thiourea [PMID 26160521, 27427241]; thiram [PMID 18494145, 19878716, 21920952, 27965148]; thymidine [PMID 11103787]; thymine [PMID 11103787]; tienilic acid [PMID 32816093]; titanium atom [PMID 16392133]; titanium dioxide [PMID 19695317, 20005940, 21341804, 25526690, 27060086, 30626778 and 1 more]; tofacitinib [PMID 33130239, 36416909]; tolcapone [PMID 32816093].
CXCL8 is affected by toluene [PMID 20359517]; toluene 2,4-diisocyanate [PMID 14676436, 16908450, 24964617]; trametinib [PMID 36139627]; trans-piceid [PMID 21756928, 21967610]; trazodone [PMID 32816093]; triacetin [PMID 30738890]; tributylstannane [PMID 26314263]; tricetin [PMID 17884996]; trichloroacetic acid [PMID 29953848]; trichloroethene [PMID 20359517]; trichostatin A [PMID 12470611, 24935251, 26008221]; triclosan [PMID 34681664]; tridecane [PMID 19720135, 27965148]; triethanolamine [PMID 29594315]; triphenyl phosphate [PMID 35776891]; triprolidine [PMID 7522859, 32816093]; troglitazone [PMID 17425601, 19140230, 20846491, 25572481, 32816093]; tubocurarine [PMID 22119045]; tungsten molecular entity [PMID 28666766]; tyrphostin AG 1478 [PMID 15247267, 16908450, 20619260, 20932985, 21762757, 24106166 and 5 more]; ubiquinones [PMID 17516992]; undecanal [PMID 27965148]; undecenoic acid [PMID 27965148]; urethane [PMID 28818685, 36416909]; ursodeoxycholic acid [PMID 21146893].
CXCL8 is affected by valproic acid [PMID 24935251, 32816093]; valsartan [PMID 28973481]; vanadyl sulfate [PMID 9728050, 10521501, 16330358, 18684396]; vanillin [PMID 20491607, 21920952, 36416909]; verbascose [PMID 33130239]; vincaleukoblastine [PMID 16499908]; vorinostat [PMID 15300209, 15514602, 19509267, 19643600, 27188386]; warfarin [PMID 29594315]; withaferin A [PMID 20438634]; wogonin [PMID 32671444]; wortmannin [PMID 11978798, 12975484, 21742513]; xanthohumol [PMID 32070777]; xi-3-(4-Isopropylphenyl)-2-methylpropanal [PMID 27965148]; xylene [PMID 31734321, 36416909]; zafirlukast [PMID 18704935, 20083671, 32816093]; zearalenone [PMID 23688591, 27757495, 28966149, 34933075]; zileuton [PMID 9609743]; zinc acetate [PMID 21974847, 24080332]; zinc dichloride [PMID 19428942, 21540303, 21842098, 23692033, 27427241]; zinc oxide [PMID 20194077, 21341804]; zinc sulfate [PMID 9728050, 16606632, 22722935]; zineb [PMID 17189834]; zoledronic acid [PMID 24714768]; zomepirac [PMID 29154782].
CXCL8 is in a complex with AHR; BRD4; CEBPB; CXCR1 [PMID 14734786, 15561601]; CXCR2 [PMID 14734786, 15561601]; DDIT3; FOS; GATA3; HIF1A; JUN; KHSRP; NFKB1; NFKB2; NR3C1; RELA; RELB.